LYPLAL1-AS1 (Homo sapiens): relations recorded in Comparative Toxicogenomics Database

LYPLAL1-AS1 is affected by N,N-diethyl-m-toluamide [PMID 28991164]; fipronil [PMID 28991164].